PIK3C2B: pathway-derived functional interactions
Reactome functional interaction network. Organism: Homo sapiens.

- PIK3C2B acts on and is inhibited (-) by [activation, inhibition] GAB1, PTEN.
- PIK3C2B is acted on by [activation] KIT, KITLG.
- PIK3C2B is acted on by [catalysis] PTK2, PTK2B.
- PIK3C2B is functionally linked, without direction, to [same reaction, shared input] PIK3CA, PIK3R1.